Reaction: 2 H(+) + (5Z,8Z,11Z,14Z,17Z)-eicosapentaenoate + NADPH = NADP(+) + levopimaradienal + H2O
Mass and charge balanced.
Compounds:
- H(+) (MNXM1; mnx:PROTON), H, charge 1, SMILES [H+]
- (5Z,8Z,11Z,14Z,17Z)-eicosapentaenoate (MNXM727959; chebi:58562), C20H29O2, charge -1, SMILES CC/C=C\C/C=C\C/C=C\C/C=C\C/C=C\CCCC(=O)[O-]
- NADPH (MNXM738702; chebi:57783), C21H26N7O17P3, charge -4, SMILES NC(=O)C1=CN([C@@H]2O[C@H](COP(=O)([O-])OP(=O)([O-])OC[C@H]3O[C@@H](N4C=NC5=C4N=CN=C5N)[C@H](OP(=O)([O-])[O-])[C@@H]3O)[C@@H](O)[C@H]2O)C=CC1
- NADP(+) (MNXM5; chebi:58349), C21H25N7O17P3, charge -3, SMILES NC(=O)C1=CC=C[N+]([C@@H]2O[C@H](COP(=O)([O-])OP(=O)([O-])OC[C@H]3O[C@@H](N4C=NC5=C4N=CN=C5N)[C@H](OP(=O)([O-])[O-])[C@@H]3O)[C@@H](O)[C@H]2O)=C1
- levopimaradienal (MNXM734867; metacycM:CPD-8707), C20H30O, charge 0, SMILES CC(C)C1=CC[C@H]2C(=C1)CCC1[C@]2(C)CCC[C@@]1(C)C=O
- H2O (WATER; mnx:WATER), H2O, charge 0, SMILES [H]O[H]

The same reaction in each source database:
- ModelSEED: H2O + NADP + levopimaradienal = NADPH + 2 H+ + Eicosapentaenoic acid

Names: aldehyde dehydrogenase [NAD(P)+]; ALDEHYDE-DEHYDROGENASE-NADORNOP+-RXN.c.metaexp.5Z8Z11Z14Z17Z-EICOSAPENTAENOATE_CPD-8707_NADP_NADPH; ALDH; aldehyde:NAD(P)+ oxidoreductase; aldehyde dehydrogenase [NAD(P)(+)]
EC numbers: 1.2.1.5 (aldehyde dehydrogenase [NAD(P)(+)])
Source identifiers: ModelSEED rxn36351
MetaNetX MNXR181670
